MNXR186747: reaction in the MetaNetX namespace

Reaction: dihydrotoxoflavin = L-1,4-dithiothreitol + toxoflavin
Not balanced or not checked.

The same reaction in each source database:
- ModelSEED rxn46213: Dithiothreitol + Toxoflavine = dihydrotoxoflavin
